Caption: (a) Schematic redox cycle for the standard and the fast SCR reaction. Mx (blue) denotes the oxidized catalytic metal center, whereas Mx–1 (red) refers to a reduced form of the catalytic metal center. (b) Possible simplified reaction mechanisms for the SCR reduction half-cycle on the NH3-first pathway (left) and the NO-first pathway (right).
Paper: Computational Insights into the Mechanism of the Selective Catalytic Reduction of NOx: Fe- versus Cu-Exchanged Zeolite Catalysts. Julian Rudolph, et al. ACS Omega. 2019 May 31;4(5):7987-7993. PMC6545547, F1
Pathway figure: Schematic redox cycle for the standard and the fast SCR reaction
